N-Methylanthranilate (cpd01928) in ModelSEED biochemistry

formula C8H8NO2, charge -1, mass 150.0; SMILES CNc1ccccc1C(=O)[O-]; InChIKey WVMBPWMAQDVZCM-UHFFFAOYSA-M

Synonyms: 2-(Methylamino)benzoic acid; 2-(methylamino)benzoate; 2-(methylamino)benzoic acid; N-methylanthranilic acid; N-Methylanthranilic acid; N-methyl-o-aminobenzoic acid

KEGG C03005; MetaCyc CPD-402; ChEBI 36557

Formed in:
- S-Adenosyl-L-methionine + Anthranilate <=> S-Adenosyl-homocysteine + H+ + N-Methylanthranilate (rxn00725, EC 2.1.1.111)
Consumed in:
- ATP + CoA + N-Methylanthranilate <=> PPi + AMP + N-Methylanthraniloyl-CoA (rxn05125, EC 6.2.1.-, 6.2.1.32)
- UDP-glucose + N-Methylanthranilate <=> UDP + N-methylanthraniloyl-beta-D-glucopyranose (rxn41992)